MNXR194621: reaction in the MetaNetX namespace

Reaction: L-cysteinyl-[protein] (MNXM1089926) + S-adenosyl-L-methionine (MNXM1363767) = S-methyl-L-cysteinyl-[protein] (MNXM1089927) + S-adenosyl-L-homocysteine (MNXM1102167)
Not balanced or not checked.
Compounds:
- L-cysteinyl-[protein] (MNXM1089926; rheaG:10131)
- S-adenosyl-L-methionine (MNXM1363767; chebi:59789), C15H23N6O5S, charge 1, SMILES C[S+](CC[C@H]([NH3+])C(=O)[O-])C[C@H]1O[C@@H](N2C=NC3=C2N=CN=C3N)[C@H](O)[C@@H]1O
- S-methyl-L-cysteinyl-[protein] (MNXM1089927; rheaG:10132)
- S-adenosyl-L-homocysteine (MNXM1102167; chebi:57856), C14H20N6O5S, charge 0, SMILES NC1=NC=NC2=C1N=CN2[C@@H]1O[C@H](CSCC[C@H]([NH3+])C(=O)[O-])[C@@H](O)[C@H]1O

The same reaction in each source database:
- Rhea 66544: L-cysteinyl-[protein] + S-adenosyl-L-methionine = S-methyl-L-cysteinyl-[protein] + S-adenosyl-L-homocysteine + H(+)
